CYYR1 (Homo sapiens): relations recorded in Comparative Toxicogenomics Database
This database curates links between chemicals and genes. Its gene-to-gene pairs are inferred by rule, often only because both genes are linked to the same chemical, so the cited papers may not show a direct effect.

CYYR1 has its expression controlled by NOG [PMID 27188386].
CYYR1 is affected by 4,4'-sulfonyldiphenol [PMID 31601247]; Arsenic [PMID 32525701]; aflatoxin B1 [PMID 27153756]; arsenite(3-) [PMID 23974009]; benzo[a]pyrene [PMID 27901495]; cadmium atom [PMID 23369406]; cobalt dichloride [PMID 19320972]; dorsomorphin [PMID 27188386]; ethanol [PMID 23378141]; methylmercury chloride [PMID 23179753, 26272509, 27188386]; paracetamol [PMID 29067470]; permethrin [PMID 37047231]; silicon dioxide [PMID 23806026]; sunitinib [PMID 31533062]; testosterone [PMID 33359661]; valproic acid [PMID 23179753, 25192806, 25979313, 28001369, 29427782].